Caption: Cyclical mTOR-independent autophagy pathway with multiple drug targets for neurodegenerative diseases. Shown is a cyclical mTOR-independent pathway regulating mammalian autophagy, comprising cAMP-Epac-PLCϵ-IP3 and Ca2+-calpain-Gαs pathways, which has multiple drug targets for neurodegenerative diseases. Intracellular cAMP levels are increased by adenylyl cyclase (AC) activity, thus activating Epac, which then activates the small G-protein Rap2B, thereby activating PLCϵ. PLCϵ mediates the production of IP3 from phosphatidylinositol 4,5-bisphosphate (PIP2), thereby increasing the levels of IP3 that binds to ER-resident IP3Rs, leading to release of Ca2+ from the ER stores. Intracytosolic Ca2+ levels are also increased by L-type Ca2+ channel agonists. Elevated intracytosolic Ca2+ activates calpains, which then cleave and activate Gαs. In turn, activation of Gαs increases adenylyl cyclase activity to elevate cAMP levels, thereby forming a loop. Activation of this pathway inhibits autophagy. Multiple drug targets acting at distinct stages in this pathway trigger autophagy, such as imidazoline-1 receptor (I1R) agonists (clonidine and rilmenidine) and the adenylyl cyclase inhibitor 2′,5′-dideoxyadenosine (2′5′ddA), which decrease cAMP levels; agents that lower inositol (Ins) and IP3 levels (carbamazepine and sodium valproate); IMPase inhibitors that also reduce inositol and IP3 levels (lithium and L-690,330); Ca2+ channel blockers (verapamil, loperamide, amiodarone, nimodipine, nitrendipine, niguldipine, and pimozide); calpain inhibitors (calpastatin and calpeptin); and the Gαs inhibitor NF449. Furthermore, inhibition of the IP3R by xestospongin B also induces autophagy by disrupting the IP3R-beclin 1 complex and, consequently, the Bcl-2-beclin 1 autophagy inhibitory complex. Enhancing autophagy through this mTOR-independent pathway is protective in various models of HD.
Paper: Chemical Inducers of Autophagy That Enhance the Clearance of Mutant Proteins in Neurodegenerative Diseases. Maurizio Renna, et al. J Biol Chem. 2010 Apr 9;285(15):11061-11067. PMC2856980, F3
Pathway figure: Cyclical mTOR-independent autophagy pathway with multiple drug targets for neurodegenerative diseases
